# Cytochrome P450 2C8 (gene CYP2C8, UniProt P10632, HMDBP01562, locus 10q23.33); also called CYPIIC8, Cytochrome P450 IIC2, Cytochrome P450 MP-12, Cytochrome P450 MP-20, Cytochrome P450 form 1, S-mephenytoin 4-hydroxylase

Organism: Homo sapiens
EC: 1.14.14.1
Location: Peripheral membrane protein; Peripheral membrane protein; Endoplasmic reticulum membrane; Microsome membrane
General function: Involved in monooxygenase activity
Specific function: Cytochromes P450 are a group of heme-thiolate monooxygenases. In liver microsomes, this enzyme is involved in an NADPH-dependent electron transport pathway. It oxidizes a variety of structurally unrelated compounds, including steroids, fatty acids, and xenobiotics. In the epoxidation of arachidonic acid it generates only 14,15- and 11,12-cis-epoxyeicosatrienoic acids. It is the principal enzyme responsible for the metabolism the anti-cancer drug paclitaxel (taxol).
Domains: p450 (PF00067)

## Reactions
RH+reduced flavoprotein + Oxygen = ROH+oxidized flavoprotein + Water (experimental data)

## Pathways
Acetaminophen  Action Pathway (SMP00710); Acetylsalicylic Acid Action Pathway (SMP00083); Antipyrine Action Pathway (SMP00692); Antrafenine Action Pathway (SMP00693); Arachidonic Acid Metabolism (SMP00075); Arachidonic acid metabolism (map00590); Bromfenac Action Pathway (SMP00102); Caffeine Metabolism (SMP00028); Carbamazepine Metabolism Pathway (SMP00634); Carprofen Action Pathway (SMP00694); Celecoxib Action Pathway (SMP00096); Chemical carcinogenesis - DNA adducts (map05204); Cyclophosphamide Action Pathway (SMP00447); Cyclophosphamide Metabolism Pathway (SMP00604); Diclofenac Action Pathway (SMP00093); Diflunisal Action Pathway (SMP00289); Drug metabolism - cytochrome P450 (map00982); Etodolac Action Pathway (SMP00084); Etoricoxib Action Pathway (SMP00695); Fenoprofen Action Pathway (SMP00696); Flurbiprofen Action Pathway (SMP00697); Ibuprofen Action Pathway (SMP00086); Ibuprofen Metabolism Pathway (SMP00590); Ifosfamide Action Pathway (SMP00448); Ifosfamide Metabolism Pathway (SMP00605); Indomethacin Action Pathway (SMP00104); Ketoprofen Action Pathway (SMP00085); Ketorolac Action Pathway (SMP00098); Leukotriene C4 Synthesis Deficiency (SMP00353); Linoleic acid metabolism (map00591); Lornoxicam Action Pathway (SMP00700); Lumiracoxib Action Pathway (SMP00699); Magnesium salicylate Action Pathway (SMP00698); Mefenamic Acid Action Pathway (SMP00109); Meloxicam Action Pathway (SMP00106); Metabolism of xenobiotics by cytochrome P450 (map00980); Methadone Action Pathway (SMP00408); Methadone Metabolism Pathway (SMP00624); Mycophenolic Acid Metabolism Pathway (SMP00652); Nabumetone Action Pathway (SMP00114); Naproxen Action Pathway (SMP00120); Nepafenac Action Pathway (SMP00702); Oxaprozin Action Pathway (SMP00113); Phenylbutazone Action Pathway (SMP00701); Piroxicam Action Pathway (SMP00077); Retinol metabolism (map00830); Rofecoxib Action Pathway (SMP00087); Rosiglitazone Metabolism Pathway (SMP00653); Salicylate-sodium Action Pathway (SMP00708); Salicylic Acid Action Pathway (SMP00709); Salsalate Action Pathway (SMP00707); Serotonergic synapse (map04726); Sorafenib Metabolism Pathway (SMP00648); Sulindac Action Pathway (SMP00094); Suprofen Action Pathway (SMP00101); Tenoxicam Action Pathway (SMP00706); Tiaprofenic Acid Action Pathway (SMP00705); Tolmetin Action Pathway (SMP00704); Trisalicylate-choline Action Pathway (SMP00703); Valdecoxib Action Pathway (SMP00116)

## Associated metabolites
Heme; NADPH; Simvastatin; Rosiglitazone; Warfarin; Androstenedione; Formic acid; Estrone; Estradiol (PMID 19934256); NADP; Testosterone (PMID 19934256); Linoleic acid; Arachidonic acid; Parathion; Oxygen; Formaldehyde; Caffeine (PMID 19515014, 19934256); all-trans-Retinoic acid; Paraxanthine; Valproic acid; Water; 5,6-Epoxy-8,11,14-eicosatrienoic acid; 8,9-Epoxyeicosatrienoic acid; Testosterone sulfate; Hydrogen sulfide; 19-Hydroxyandrost-4-ene-3,17-dione; 7a-Hydroxytestosterone; 19-Oxotestosterone; 6-Hydroxymelatonin; 15(S)-HPETE; 14,15-Epoxy-5,8,11-eicosatrienoic acid; 11,12-Epoxyeicosatrienoic acid; 16(R)-HETE; 11,12,15-THETA; 11H-14,15-EETA; 11,14,15-THETA; 9,10-Epoxyoctadecenoic acid; 12,13-EpOME; Codeine; Citalopram; 15H-11,12-EETA; 19-Oxoandrost-4-ene-3,17-dione; 19-Hydroxytestosterone; 19(S)-HETE; Ketoconazole; Vitamin D3 (PMID 19934256); Nicotine (PMID 19934256); Bortezomib (PMID 19934256); Pyrimethamine (PMID 19934256); 7-Hydroxyticlopidine (PMID 19934256); Torasemide (PMID 19934256); Lovastatin (PMID 15998357, 15601807, 19934256); Temazepam (PMID 19934256); 3',4'-Dihydrodiol (PMID 19934256); Diethylstilbestrol (PMID 21553654); Theophylline (PMID 19934256); Lidocaine (PMID 19934256); Morphine (PMID 19934256); 4-ene-Valproic acid (PMID 19934256); Methadone (PMID 19515014, 19934256); 5-Hydroxyomeprazole (PMID 19934256); Terfenadine (PMID 19934256); Diltiazem (PMID 19934256); Trimethadione (PMID 19934256, 9879636); Sulfadiazine (PMID 19934256); Mirtazapine (PMID 19934256); Progesterone (PMID 19934256); Sorafenib (PMID 21350850); Secobarbital (PMID 17558303); Spironolactone (PMID 15601807, 19934256); Trimethoprim (PMID 19934256); Chloramphenicol (PMID 19934256); Hydroxylansoprazole (PMID 19934256); Quinine (PMID 19934256); Montelukast (PMID 18413310, 15601807, 19934256); Raloxifene (PMID 15601807, 19934256); Hydroxycelecoxib (PMID 16118328, 17022718); Zidovudine (PMID 19934256); Cimetidine (PMID 19934256); Ritonavir (PMID 15601807, 19934256); Erlotinib (PMID 19733976, 16609030); 4-Hydroxycyclophosphamide (PMID 19934256); Fluorouracil (PMID 19934256); Zafirlukast (PMID 15601807, 19934256); 5'-Hydroxypiroxicam (PMID 19934256); Carbamazepine (PMID 14651727, 19934256); 4'-Hydroxydiclofenac (PMID 19934256); Cisapride (PMID 19934256); Chloroquine (PMID 19934256); Amodiaquine (PMID 19934256, 11805197, 15155557); Paramethadione (PMID 9879636); Nicardipine (PMID 19934256); Propoxyphene (PMID 19934256); O-Desmethylverapamil (D-702) (PMID 19515014, 19934256); Nilutamide (PMID 19934256); N-Desmethyltamoxifen (PMID 15601807, 19934256); E-3179 (PMID 19934256); Thioridazine (PMID 19934256); S-6-Hydroxywarfarin (PMID 19515014, 19934256); Amprenavir (PMID 19934256); Delavirdine (PMID 19934256); Paroxetine (PMID 19934256); Pentamidine (PMID 19934256); Cortisol (PMID 19934256); Carbinoxamine (PMID 19934256); 2-Oxoclopidogrel (PMID 19934256); Mometasone (PMID 15601807, 19934256); Etoposide (PMID 19934256); Phenelzine (PMID 19934256); Mefenamic acid (PMID 19934256); O-Desmethylnaproxen (PMID 19515014, 19934256); Primidone (PMID 19934256); O-Deethylated candesartan (PMID 15601807); Tazarotene (PMID 19934256); Meloxicam (PMID 19934256); 4-Hydroxypropofol (PMID 19934256); Perphenazine (PMID 19934256); Terbinafine (PMID 19515014, 19934256); Triazolam (PMID 19934256); Cocaine (PMID 19934256); Quinidine (PMID 19934256); Repaglinide (PMID 19515014, 19934256, 12919179); Metronidazole (PMID 19934256); Almotriptan (PMID 12642466); Salmeterol (PMID 15601807, 19934256); Aspirin (PMID 19934256); Phenprocoumon (PMID 19515014, 19934256); Isoniazid (PMID 19934256); 17a-Ethynylestradiol (PMID 15601807); Tioconazole (PMID 19934256); Ketoprofen (PMID 19934256); Felodipine (PMID 18413310, 15601807, 19934256); SR 49498 (PMID 15601807, 19934256); Probenecid (PMID 19934256); Selegiline (PMID 19934256); Fenofibrate (PMID 15601807, 19934256); Rifampin (PMID 17639026, 19934256); Oxybutynin (PMID 15601807, 19934256); 6-Hydroxyfluvastatin (PMID 10064574, 19663817, 11368292, 19515014, 19934256); Leflunomide (PMID 19934256); Nifedipine (PMID 15601807, 19934256); Tolbutamide (PMID 19934256); Pioglitazone (PMID 19614891, 16867170, 12642470, 19515014, 19934256); Sulfinpyrazone (PMID 19934256); 3-Dechloroethylifosfamide (PMID 16702183, 19934256); Propafenone (PMID 19934256); Naloxone (PMID 19934256); Domperidone (PMID 19934256); Zopiclone (PMID 19515014, 19934256, 15039299); Rifapentine (PMID 19934256); Halofantrine (PMID 19934256); Paclitaxel (PMID 19934256); Saquinavir (PMID 19934256); Dexamethasone (PMID 19934256); Gemfibrozil (PMID 19934256); Lapatinib (PMID 18803986, 19733976); Sitagliptin (PMID 20590741); Fosphenytoin (PMID 12920163); Troleandomycin (PMID 19934256); Bezafibrate (PMID 19934256); Colchicine (PMID 19934256); N-Desmethylaminopyrine (PMID 19515014, 19934256); 3-Hydroxymethylantipyrine (PMID 19515014, 19934256); Rutin (PMID 19934256); Nilotinib (PMID 20810928, 19108785); Nilvadipine (PMID 19934256); Fospropofol (PMID 9771309); Sulfaphenazole (PMID 19934256); Cabazitaxel

## Gene Ontology
Biological process: oxidative demethylation; xenobiotic metabolic process; organic acid metabolic process; exogenous drug catabolic process
Cellular component: endoplasmic reticulum membrane
Function: heme binding; cation binding; metal ion binding; binding; catalytic activity; transition metal ion binding; oxidoreductase activity; electron carrier activity; iron ion binding; monooxygenase activity; ion binding
Molecular function: heme binding; caffeine oxidase activity; electron carrier activity; iron ion binding; aromatase activity; monooxygenase activity
Process: oxidation reduction; metabolic process

## References
PMID 14702039, PMID 15489334, PMID 15164054, PMID 15469410, PMID 3697070, PMID 3196692, PMID 2009263, PMID 3500169, PMID 1707679, PMID 7574697, PMID 2729895, PMID 2216732, PMID 14676196, PMID 11668219, PMID 12429347